One subsystem of OptFlux repository model iJK849, a genome-scale metabolic model of an organism that the file does not name: 1 reaction.

1. phosphoenolpyruvate carboxylase
   H2O + pep + hco3 -> Phosphate + oxaloacet + H+  (mitochondrion)

Subsystem: Anaplerotic, CAM